Compound: Long-chain 3-hydroxysterol ester
KEGG compound C22215

Properties
- Formula: C18H27O2R

Reactions
- Long-chain acyl-CoA + Sterol <=> CoA + Long-chain 3-hydroxysterol ester (R12496, EC 2.3.1.26)

Comment
- Generic compound in reaction hierarchy

Cross-references
- PubChem: 405226406
